quinate degradation (BRENDA pathway; reactions matched in BKMS-react)

- 3-dehydroshikimate dehydratase (EC 4.2.1.118): 3-dehydro-shikimate = 3,4-dihydroxybenzoate + H2O
   note: natural substrates
   ids: KEGG R01627; MetaCyc DHSHIKIMATE-DEHYDRO-RXN; SABIO-RK 1768; BRENDA BR49127
- quinate/shikimate dehydrogenase (quinone) (EC 1.1.5.8): quinate + pyrroloquinoline-quinone = 3-dehydroquinate + reduced pyrroloquinoline-quinone
   note: 3-Dehydroquinate was formerly called "5-Dehydroquinate" on old nomenclature system of numbering; natural substrates
   ids: KEGG R01873; BRENDA BS371141
Gene names in square brackets are Swiss-Prot proteins with that EC number.